Crosstalk between the TLR signaling pathway and the Notch pathway
Role of Notch signaling in regulating innate immunity and inflammation in health and disease. Yingli Shang, et al. Protein Cell. 2016 Mar;7(3):159-174. PMC4791423, Figure 3

Crosstalk between the TLR signaling pathway and the Notch pathway. Expression and/or function of various components of the Notch pathways could be regulated by TLR signaling. Conversely, Notch pathway components positively or negatively modulate TLR-activated transcriptional, translational, and metabolic programs to finetune outcomes of immune responses

Automatic matches of the figure's words to Homo sapiens gene names (unchecked): HES1, HEY1, TNF
